microRNA: hsa-miR-887-3p
Species: Homo sapiens
Database: miRTarBase
Content: experimentally tested microRNA to target interactions; genes are those of the organism named

Repressed targets with strong evidence (5):
- PLD2 (phospholipase D2): Immunofluorescence, Luciferase reporter assay, Western blot; PMID 26787840
- IL1B (interleukin 1 beta): Luciferase reporter assay; PMID 27542871
- STARD13 (StAR related lipid transfer domain containing 13): Luciferase reporter assay, qRT-PCR (site GAGAUGAUGGCCAUUCCGUUCAA); PMID 32801863
- MDM4 (MDM4 regulator of p53): Luciferase reporter assay; PMID 25670033
- DNMT1 (DNA methyltransferase 1): Luciferase reporter assay, Western blotting, qRT-PCR (site AACAUGUCAAUCUGUCCGUUCAC); PMID 35795731

Weak evidence from CLASH, PMID 23622248 (1):
MTHFD1L

Weak evidence from HITS-CLIP, PMID 23313552 (2):
IKBKG, SPATA2

Weak evidence from HITS-CLIP, PMID 24906430 (1):
- PARP15 (poly(ADP-ribose) polymerase family member 15)

Weak evidence from PAR-CLIP, PMID 22100165 (3):
BTBD7, ZRANB2, SLC71A3P

Weak evidence from PAR-CLIP, PMID 23446348 (1):
MNX1

Weak evidence from PAR-CLIP, PMID 23592263 (2):
CRLF3, TDRKH

Weak evidence from PAR-CLIP, PMID 26701625 (4):
P4HB FBRS SCAMP4 CLPTM1
